Organism: Homo sapiens

Regulation collected from pathway and interaction resources:
Signalling regulators without a cited paper, each activates [this gene product]: TP53 [Wang]
TP53 (Cellular tumor antigen p53) induces transcription of [this gene product] [ARACNe-GTEx, ExTRI, GEREDB, KEGG, RegNetwork, TFactS, TRED, DoRothEA confidence A; PMID 20731388, 24014029]
E2F1 (Transcription factor E2F1) induces transcription of [this gene product] [ExTRI, NTNU.Curated; PMID 24014029]
hsa-miR-455-3p targets the mRNA of [this gene product] [miRTarBase; PMID 28038450]

Intercellular roles and location: intracellular, transmembrane

Target: EI24
Identifier: O14681
Protein name: Etoposide-induced protein 2.4 homolog